N-acetylneuraminate degradation in Acholeplasma laidlawii (strain PG-8A)

Class: Amino-sugar metabolism

Sub-pathway: D-fructose 6-phosphate from N-acetylneuraminate
Step 5 of 5: Glucosamine-6-phosphate deaminase, gene nagB (ACL_0284), UniProt A9NEX8, EC 3.5.99.6
  alpha-D-glucosamine 6-phosphate + H2O = beta-D-fructose 6-phosphate + NH4(+) [RHEA:12172]
  Function: Catalyzes the reversible isomerization-deamination of glucosamine 6-phosphate (GlcN6P) to form fructose 6-phosphate (Fru6P) and ammonium ion.
  Evidence for the pathway: by sequence model
